EC 1.1.1.44: phosphogluconate dehydrogenase (NADP+-dependent, decarboxylating) (BRENDA) (part 1 of 9)
Reaction: 6-phospho-D-gluconate + NADP+ = D-ribulose 5-phosphate + CO2 + NADPH + H+
Class: Oxidoreductases > Acting on the CH-OH group of donors > With NAD+ or NADP+ as acceptor
Synonyms: 6-GPD, 6-P-gluconate dehydrogenase, 6-Pgd, 6-PGDH, 6-PGDHase, 6-phospho-D-gluconate dehydrogenase, 6-phospho-D-gluconate-NADP+ oxidoreductase, decarboxylating, 6-phosphogluconate dehydrogenase, 6-phosphogluconate dehydrogenase (decarboxylating), 6-phosphogluconate dehydrogenase 1, 6-phosphogluconate dehydrogenase Gnd1, 6-phosphogluconate dehydrogenase, decarboxylating, 6-phosphogluconate-dehydrogenase, 6-phosphogluconate:NADP oxidoreductase, 6-phosphogluconic carboxylase, 6-phosphogluconic dehydrogenase, 6-phosphonogluconate dehydrogenase, 6PDH, 6PG DH, 6PGD, 6PGDH, 6PGDH/Gnd1, 6PGDH1, 6PGDH2, 6PGDH3, At1G64190, At3g02360, At5g41670, D-gluconate-6-phosphate dehydrogenase, GCG1, gnd, GND1, Gnd1p, Gnd2p, GNTZII, LlPDH, Os6PGDH1, Os6PGDH2, p6PGDH, peroxisomal 6-phosphogluconate dehydrogenase, Pgd, PGD1, PGD2, PGD3, phosphogluconic acid dehydrogenase, TM0438, YpjI, zwf3
BRENDA pathways: pentose phosphate pathway
KEGG pathways: Biosynthesis of secondary metabolites; Glutathione metabolism; Microbial metabolism in diverse environments; Pentose phosphate pathway
MetaCyc pathways: formaldehyde oxidation I; heterolactic fermentation; pentose phosphate pathway (oxidative branch) I

Protein in Ovis aries: sheep [Procsal 1972, Dyson 1973a, Dyson 1973b, Scott 1973a, Silverberg 1973, Pearse 1974a, Pearse 1974b, Silverberg 1975a, Silverberg 1975b, Betts 1975, Toews 1976, Adams 1977, Rippa 1978b, Wong 1982, Adams 1983a, Dallocchio 1985, Topham 1986a, Berdis 1993a, Price 1996, Phillips 1998, Chooback 1998, Rippa 1998, Kato 1979]; studied in [Abdallah 1979, Topham 1986b, Moritz 2000, Dardonville 2004, Cervellati 2008, Laliotis 2010]; lamb [Carne 1982, Hanau 1992, Berdis 1993c]; lamb; sheep [Tsai 1998]; PGD (P00349) [Pasti 2003, Cervellati 2005, Li 2006a, Li 2006b, Wang 2006]
Natural substrates and products in Ovis aries: 6-phospho-D-gluconate + NADP+ <=> D-ribulose 5-phosphate + CO2 + NADPH + H+ [Procsal 1972, Silverberg 1973, Pearse 1974a, Pearse 1974b, Silverberg 1975a, Silverberg 1975b, Betts 1975, Toews 1976, Rippa 1978b, Wong 1982, Dallocchio 1985, Topham 1986b, Hanau 1992, Berdis 1993a, Berdis 1993c, Price 1996, Phillips 1998, Chooback 1998, Rippa 1998, Kato 1979]; 6-phospho-D-gluconate + NADP+ <=> D-ribulose 5-phosphate + CO2 + NADPH + H+ (enzyme specific for the oxidative pentose phosphate pathway) [Dyson 1973a, Dyson 1973b, Scott 1973a, Adams 1977, Abdallah 1979, Carne 1982, Adams 1983a, Topham 1986a, Tsai 1998, Moritz 2000]
Substrates and products in Ovis aries: 6-phospho-D-gluconate + NADP+ <=> D-ribulose 5-phosphate + CO2 + NADPH + H+ [Dyson 1973a, Dyson 1973b, Scott 1973a, Adams 1977, Abdallah 1979, Carne 1982, Adams 1983a, Topham 1986a, Tsai 1998, Moritz 2000, Cervellati 2005, Li 2006a, Wang 2006]; D-ribulose 5-phosphate + CO2 + NADPH <=> 6-phospho-D-gluconate + NADP+ [Silverberg 1975a]; 2-deoxy-6-phosphogluconate + NADP+ <=> 2-deoxy-3-oxo 6-phosphogluconate + NADPH [Hanau 1992, Rippa 1998]; 2-deoxy-6-phosphogluconate + NADP+ -> 2-deoxy-3-oxo 6-phosphogluconate + NADPH [Price 1996]; 6-O-phosphono-D-mannonic acid + NADP+ -> ? + NADPH [Price 1996]; 6-phosphogalactonate is no substrate [Price 1996]; 2-deoxy-3-oxo 6-phosphogluconate + ? -> ? (no decarboxylation by the liver enzyme) [Rippa 1998]; 3-keto-6-phospho-D-gluconate -> D-ribulose 5-phosphate + CO2 (via 1,2-enediol intermediate) [Pasti 2003, Dardonville 2004]; 6,7-dideoxy-7-phosphono-D-glucoheptonate + NADP+ -> ? [Pasti 2003]; 6-phospho-D-gluconate + NADP+ -> D-ribulose 5-phosphate + CO2 + NADPH + H+ (overall reaction) [Pasti 2003, Dardonville 2004]; 6-phospho-D-gluconate + NADP+ -> 3-keto-6-phospho-D-gluconate + NADPH + H+ [Pasti 2003, Dardonville 2004]; 6-phospho-D-gluconate + NADP+ -> D-ribulose 5-phosphate + CO2 + NADPH + H+ [Li 2006b, Cervellati 2008]; 2-deoxy-6-phospho-D-gluconate + NADP+ -> 3-oxo-2-deoxy-6-phosphogluconate + NADPH [Cervellati 2008]
Cofactors in Ovis aries: NADP+ [Dyson 1973b, Abdallah 1979, Tsai 1998, Pasti 2003, Dardonville 2004, Cervellati 2005, Li 2006a, Li 2006b, Wang 2006, Cervellati 2008]; NADP+ (does not utilize NAD+) [Silverberg 1975a]
Activators (+) in Ovis aries: 6-phosphogluconate (bona fide allosteric activator) [Rippa 1998]
Inhibitors (-) in Ovis aries: D-fructose 1,6-diphosphate [Procsal 1972, Dyson 1973b, Scott 1973a, Pearse 1974a, Silverberg 1975a, Silverberg 1975b, Moritz 2000, Kato 1979]; 2'-AMP [Dyson 1973b, Silverberg 1975a]; 3'-AMP [Dyson 1973b, Silverberg 1975a]; adenosine [Dyson 1973b]; ADP [Dyson 1973b]; ATP [Dyson 1973b, Silverberg 1975a, Moritz 2000, Kato 1979]; CDP [Dyson 1973b, Silverberg 1975a]; citrate [Dyson 1973b, Silverberg 1975a, Betts 1975]; CMP [Dyson 1973b, Silverberg 1975a]; CTP [Dyson 1973b, Silverberg 1975a]; D-Fructose 1-phosphate [Dyson 1973b, Silverberg 1975a]; D-fructose 6-phosphate [Dyson 1973b, Silverberg 1975a]; D-glucose 6-phosphate [Dyson 1973b, Silverberg 1975a]; diphosphate [Dyson 1973b, Silverberg 1975a, Betts 1975]; GDP [Dyson 1973b, Silverberg 1975a]; GMP [Dyson 1973b, Silverberg 1975a]; GTP [Dyson 1973b, Silverberg 1975a]; IDP [Dyson 1973b, Silverberg 1975a]; IMP [Dyson 1973b, Silverberg 1975a]; ITP [Dyson 1973b, Silverberg 1975a]; nicotinamide [Dyson 1973b]; oxalate [Dyson 1973b]; oxaloacetate [Dyson 1973b, Silverberg 1975a, Moritz 2000]; phosphate [Dyson 1973b, Pearse 1974a, Silverberg 1975a, Abdallah 1979]; sulfate [Dyson 1973b]; TDP [Dyson 1973b, Silverberg 1975a]; TMP [Dyson 1973b, Silverberg 1975a]; TTP [Dyson 1973b, Silverberg 1975a]; UDP [Dyson 1973b, Silverberg 1975a]; UMP [Dyson 1973b, Silverberg 1975a]; UTP [Dyson 1973b, Silverberg 1975a, Kato 1979]; 5,5'-dithiobis(2-nitrobenzoic acid) [Silverberg 1973, Topham 1986a]; p-hydroxymercuribenzoate [Silverberg 1973, Topham 1986a]; D-2-deoxyglucose [Topham 1986a]; NADP+ [Topham 1986b]; 1,5-diphospho-D-ribulose [Pasti 2003]; 1,5-diphospho-ribitol [Pasti 2003]; 2-deoxy-6-phosphono-D-gluconate [Pasti 2003, Dardonville 2004]; 4-phospho-D-erythronate (bio-isosteric analogue) [Pasti 2003]; 4-phospho-D-erythrose (bio-isosteric analogue) [Pasti 2003]; 5,6-dideoxy-6-phosphono-D-arabino-hexonate [Pasti 2003]; 5-deoxy-5-phosphonoD-arabinonate [Pasti 2003]; 5-phospho-D-arabinonamide [Pasti 2003]; 5-phospho-D-arabinonate [Pasti 2003]; 5-phospho-D-arabinonhydrazide [Pasti 2003]; 5-phospho-D-arabinono-1,4-lactone [Pasti 2003]; 5-phospho-D-arabinonohydroxamic acid [Pasti 2003]; 5-phospho-D-arabinose [Pasti 2003]; 5-phospho-D-ribonate [Pasti 2003]; 6-deoxy-6-phosphono-D-gluconate [Pasti 2003]; 6-phospho-D-galactonate [Pasti 2003]; 6-phosphono-D-mannonate (competitive) [Pasti 2003]; (2R)-(2-hydroxy-3-phosphonooxypropane-1-sulfinyl)acetic acid [Dardonville 2004]; 4-phospho-D-erythronamide [Dardonville 2004]
Inhibitors (-) in Ovis aries: 4-phospho-D-erythronate [Dardonville 2004]; 4-phospho-D-erythronohydroxamic acid [Dardonville 2004]; acetic acid (1R,2R)-2-acetoxy-1-(acetylbenzyloxyaminocarbonyl)-3-(bis(benzyloxy)phosphoryloxy)propyl ester [Dardonville 2004]; acetic acid (2R,1R)-2-acetoxy-1-hydroxycarbamoyl-3-phosphonooxypropyl ester [Dardonville 2004]; no inhibition by [3-(bis(benzyloxy)phosphoryloxy)-(2R)-2-hydroxypropane-1-sulfinyl]acetic acid, [(2R)-2-acetoxy-3-(bis(benzyloxy)phosphoryloxy)-propane-1-sulfinyl]acetic acid benzyl ester, (2R)-[3-(bis(benzyloxy)phosphoryloxy)-2-(tetrahydropyran-2-yloxy)propane-1-sulfinyl]acetic acid, and acetic acid (1R,2R)-2-acetoxy-1-benzyloxycarbamoyl-3-(bis(benzyloxy)phosphoryloxy)propyl ester [Dardonville 2004]; phosphoric acid mono-[(4R,5R)-5-carbamoyl-2,2-dimethyl-[1,3]dioxolan-4-ylmethyl] ester [Dardonville 2004]; phosphoric acid mono-[(5R,4R)-5-hydroxycarbamoyl-2,2-dimethyl[1,3]dioxolan-4-ylmethyl] ester [Dardonville 2004]; [(2R)-2-acetoxy-3-phosphonooxypropane-1-sulfinyl]acetic acid [Dardonville 2004]; NADPH (competitive inhibition versus NADP+ with 6-phospho-D-gluconate equal to its Km and at a saturating concentration) [Cervellati 2005]; NADPH (saturating concentration at pH 7.5) [Li 2006a]
Ki in Ovis aries: 0.011 mM for 4-phospho-D-erythronate (pH 8.0, 20°C) [Pasti 2003]; 0.0358 mM for 6-deoxy-6-phosphono-D-gluconate (pH 8.0, 20°C) [Pasti 2003]; 0.067 mM for 5-phospho-D-ribonate (pH 8.0, 20°C) [Pasti 2003]; 0.0803 mM for 5-phospho-D-arabinonamide (pH 8.0, 20°C) [Pasti 2003]; 0.109 mM for 5-phospho-D-arabinonate (pH 8.0, 20°C) [Pasti 2003]; 0.128 mM for 5-phospho-D-arabinonhydrazide (pH 8.0, 20°C) [Pasti 2003]; 0.135 mM for 6-phosphono-D-mannonate (pH 8.0, 20°C) [Pasti 2003]; 0.147 mM for 5-phospho-D-arabinono-1,4-lactone (pH 8.0, 20°C) [Pasti 2003]; 0.307 mM for 5-phospho-D-arabinonohydroxamic acid (pH 8.0, 20°C) [Pasti 2003]; 0.433 mM for 5-deoxy-5-phosphonoD-arabinonate (pH 8.0, 20°C) [Pasti 2003]; 0.5 mM for 1,5-diphospho-ribitol (pH 8.0, 20°C) [Pasti 2003]; 0.565 mM for 6-phospho-D-galactonate (pH 8.0, 20°C) [Pasti 2003]; 0.71 mM for 5-phospho-D-arabinose (pH 8.0, 20°C) [Pasti 2003]; 0.77 mM for 2-deoxy-6-phosphono-D-gluconate (pH 8.0, 20°C) [Pasti 2003]; 1 mM for 5,6-dideoxy-6-phosphono-D-arabino-hexonate (pH 8.0, 20°C) [Pasti 2003]; 1 mM for 1,5-diphospho-D-ribulose (pH 8.0, 20°C) [Pasti 2003]; 1.59 mM for 4-phospho-D-erythrose (pH 8.0, 20°C) [Pasti 2003]; 0.00036 mM for acetic acid (2R,1R)-2-acetoxy-1-hydroxycarbamoyl-3-phosphonooxypropyl ester (pH 7.5, 20°C) [Dardonville 2004]; 0.0011 mM for phosphoric acid mono-[(5R,4R)-5-hydroxycarbamoyl-2,2-dimethyl[1,3]dioxolan-4-ylmethyl] ester (pH 7.5, 20°C) [Dardonville 2004]; 0.0025 mM for 4-phospho-D-erythronohydroxamic acid (pH 7.5, 20°C) [Dardonville 2004]; 0.011 mM for 4-phospho-D-erythronate (pH 7.5, 20°C) [Dardonville 2004]; 0.039 mM for 4-phospho-D-erythronamide (pH 7.5, 20°C) [Dardonville 2004]; 0.192 mM for acetic acid (1R,2R)-2-acetoxy-1-(acetylbenzyloxyaminocarbonyl)-3-(bis(benzyloxy)phosphoryloxy)propyl ester (pH 7.5, 20°C) [Dardonville 2004]; 0.625 mM for [(2R)-2-acetoxy-3-phosphonooxypropane-1-sulfinyl]acetic acid (pH 7.5, 20°C) [Dardonville 2004]; 0.714 mM for phosphoric acid mono-[(4R,5R)-5-carbamoyl-2,2-dimethyl-[1,3]dioxolan-4-ylmethyl] ester (pH 7.5, 20°C) [Dardonville 2004]; 0.77 mM for 2-deoxy-6-phosphono-D-gluconate (pH 7.5, 20°C) [Dardonville 2004]; 0.784 mM for (2R)-(2-hydroxy-3-phosphonooxypropane-1-sulfinyl)acetic acid (pH 7.5, 20°C) [Dardonville 2004]; 0.00065 mM for NADPH (mutant enzyme M13C, at a saturating concentration) [Cervellati 2005]; 0.001 mM for NADPH (mutant enzyme M13I, at a saturating concentration) [Cervellati 2005]; 0.0011 mM for NADPH (wild type enzyme, at a saturating concentration) [Cervellati 2005]
Ki in Ovis aries: 0.0015 mM for NADPH (mutant enzyme M13F, at a saturating concentration) [Cervellati 2005]; 0.0021 mM for NADPH (mutant enzyme M13Q, at a saturating concentration) [Cervellati 2005]; 0.006 mM for NADPH (mutant enzyme M13V, at a saturating concentration) [Cervellati 2005]; 0.008 mM for NADPH (wild type enzyme, at a saturating concentration of NADPH at pH 7.5) [Li 2006a]; 0.0093 mM for NADPH (mutant enzyme N187A, at a saturating concentration of NADPH at pH 7.5) [Li 2006a]; 0.019 mM for NADPH (mutant enzyme S128A, at a saturating concentration of NADPH at pH 7.5) [Li 2006a]; 0.027 mM for NADPH (mutant enzyme H186A, at a saturating concentration of NADPH at pH 7.5) [Li 2006a]
KM in Ovis aries: 0.00571 mM for NADP+ (10 mM Tris-acetate, 10 mM MgCl2, pH 7.7) [Dyson 1973a]; 0.00631 mM for NADP+ (10 mM Tris-acetate, 80 mM KCl, pH 7.7) [Dyson 1973a]; 0.00676 mM for NADP+ (50 mM Tris-acetate, pH 7.7) [Dyson 1973a]; 0.00861 mM for NADP+ (50 mM Tris-acetate, 20 mM MgCl2, pH 7.7) [Dyson 1973a]; 0.00893 mM for NADP+ (10 mM Tris-acetate, pH 7.7) [Dyson 1973a]; 0.0149 mM for 6-phosphogluconate (50 mM Tris-acetate, 5-10 mM MgCl2, pH 7.7) [Dyson 1973a]; 0.015 mM for 6-phosphogluconate [Dyson 1973a]; 0.016 mM for NADP+ [Dyson 1973a]; 0.0161 mM for 6-phosphogluconate (50 mM Tris-acetate, pH 7.7) [Dyson 1973a]; 0.0167 mM for 6-phosphogluconate (10 mM Tris-acetate, 80 mM KCl, pH 7.7) [Dyson 1973a]; 0.0413 mM for 6-phosphogluconate (10 mM Tris-acetate, pH 7.7) [Dyson 1973a]; 0.05 mM for 6-phosphogluconate (50 mM Tris-acetate, 20 mM MgCl2, KCl, pH 7.7) [Dyson 1973a]; 0.007 mM for NADP+ [Dyson 1973b]; 0.016 mM for 6-phosphogluconate [Dyson 1973b, Rippa 1998]; 0.00022 mM for NADPH [Silverberg 1975a]; 0.0068 mM for NADP+ [Silverberg 1975a]; 0.0069 mM for 6-phosphogluconate [Silverberg 1975a]; 0.02 mM for ribulose-5-phosphate [Silverberg 1975a]; 0.03 mM for NADP+ [Silverberg 1975a]; 0.29 mM for 6-phosphogluconate [Silverberg 1975a]; 34 mM for CO2 [Silverberg 1975a]; 0.0217 mM for NADP+ (23.5°C) [Topham 1986b]; 0.0227 mM for 6-phosphogluconate [Topham 1986b]; 0.029 mM for NADP+ [Topham 1986b]; 0.313 mM for 6-phosphogluconate (23.5°C) [Topham 1986b]; 0.043 mM for 6-phosphogluconate [Hanau 1992]; 1.42 mM for 2-deoxy-6-phosphogluconate [Hanau 1992]; 1.4 mM for 2-deoxy-6-phosphogluconate [Price 1996]; 1.42 mM for 2-deoxy-3-oxo-6-phosphogluconate [Rippa 1998]; 0.011 mM for 6,7-dideoxy-7-phosphono-D-glucoheptonate (pH 8.0, 20°C) [Pasti 2003]; 0.03 mM for 6-phosphono-D-gluconate (pH 8.0, 20°C) [Pasti 2003]; 0.016 mM for 6-phosphono-D-gluconate (pH 7.5, 20°C) [Dardonville 2004]; 0.002 mM for NADP+ (wild type enzyme) [Cervellati 2005]; 0.0064 mM for NADP+ (mutant enzyme M13C) [Cervellati 2005]; 0.019 mM for NADP+ (mutant enzyme M13F) [Cervellati 2005]; 0.019 mM for NADP+ (mutant enzyme M13Q) [Cervellati 2005]; 0.026 mM for NADP+ (mutant enzyme M13V) [Cervellati 2005]; 0.032 mM for NADP+ (mutant enzyme M13I) [Cervellati 2005]; 0.002 mM for NADP+ (mutant enzyme H186A) [Li 2006a]; 0.005 mM for NADP+ (wild type enzyme) [Li 2006a, Li 2006b]; 0.0054 mM for NADP+ (mutant enzyme S128A) [Li 2006a]; 0.0121 mM for 6-phospho-D-gluconate (mutant enzyme H186A) [Li 2006a]; 0.0284 mM for 6-phospho-D-gluconate (wild type enzyme) [Li 2006a]
KM in Ovis aries: 0.0298 mM for NADP+ (mutant enzyme N187A) [Li 2006a]; 0.095 mM for 6-phospho-D-gluconate (mutant enzyme S128A) [Li 2006a]; 0.53 mM for 6-phospho-D-gluconate (mutant enzyme N187A) [Li 2006a]; 0.0042 mM for NADP+ (mutant enzyme T262A) [Li 2006b]; 0.014 mM for NADP+ (mutant enzyme Y191A) [Li 2006b]; 0.016 mM for NADP+ (mutant enzyme K260A) [Li 2006b]; 0.024 mM for 6-phospho-D-gluconate (mutant enzyme T262A) [Li 2006b]; 0.028 mM for 6-phospho-D-gluconate (wild type enzyme) [Li 2006b]; 0.064 mM for NADP+ (mutant enzyme R446A) [Li 2006b]; 0.073 mM for NADP+ (mutant enzyme R287A) [Li 2006b]; 0.15 mM for 6-phospho-D-gluconate (mutant enzyme K260A) [Li 2006b]; 1.04 mM for 6-phospho-D-gluconate (mutant enzyme Y191A) [Li 2006b]; 2-3 mM for 6-phospho-D-gluconate (mutant enzyme R287A) [Li 2006b]; 3.4 mM for 6-phospho-D-gluconate (mutant enzyme R446A) [Li 2006b]
kcat in Ovis aries: 0.53 s-1 for 6,7-dideoxy-7-phosphono-D-glucoheptonate (pH 8.0, 20°C) [Pasti 2003]; 9 s-1 for 6-phosphono-D-gluconate (pH 8.0, 20°C) [Pasti 2003]
Specific activity in Ovis aries: 17.4 µmol/min/mg [Dyson 1973a]; 21.2 µmol/min/mg [Silverberg 1973]; 18.7 µmol/min/mg (ultrafiltration) [Silverberg 1975a]; 19 µmol/min/mg (pure enzyme) [Silverberg 1975a]; 21 µmol/min/mg [Silverberg 1975a]; 92.3 µmol/min/mg [Carne 1982]; 1.33 µmol/min/mg [Hanau 1992]; 4.7 µmol/min/mg (recombinant enzyme) [Chooback 1998]
Source tissue in Ovis aries: liver [Procsal 1972, Dyson 1973a, Dyson 1973b, Scott 1973a, Silverberg 1973, Pearse 1974a, Pearse 1974b, Silverberg 1975a, Silverberg 1975b, Betts 1975, Toews 1976, Adams 1977, Rippa 1978b, Abdallah 1979, Wong 1982, Carne 1982, Adams 1983a, Dallocchio 1985, Topham 1986a, Topham 1986b, Hanau 1992, Berdis 1993a, Berdis 1993c, Price 1996, Tsai 1998]; liver [Chooback 1998, Rippa 1998, Moritz 2000, Kato 1979, Pasti 2003, Dardonville 2004, Cervellati 2005, Li 2006a, Li 2006b, Wang 2006, Cervellati 2008]; erythrocyte [Pearse 1974a, Pearse 1974b, Betts 1975, Toews 1976, Dallocchio 1985, Hanau 1992, Berdis 1993a, Rippa 1998]; adipose tissue (a 6PGD gene expression pattern in ovines differing in weight is not followed by analogous changes of its enzymatic activity suggesting that other post transcription or post translation regulation is involved) [Laliotis 2010]
Variants in Ovis aries: M13C (mutant showing decrease in affinity for NADP+, but not NADPH) [Cervellati 2005]; M13F (mutant showing decrease in affinity for NADP+, but not NADPH) [Cervellati 2005]; M13I (mutant showing decrease in affinity for NADP+, but not NADPH) [Cervellati 2005]; M13Q (mutant showing decrease in affinity for NADP+, but not NADPH) [Cervellati 2005]; M13V (mutant showing decrease in affinity for NADP+, but not NADPH) [Cervellati 2005]; H186A (reduced activity compared to the wild type enzyme) [Li 2006a]; H187A (reduced activity compared to the wild type enzyme) [Li 2006a]; S128A (reduced activity compared to the wild type enzyme) [Li 2006a]; K260A (reduced activity compared to the wild type enzyme) [Li 2006b]; R287A (reduced activity compared to the wild type enzyme) [Li 2006b]; R446A (reduced activity compared to the wild type enzyme) [Li 2006b]; T262A (activity similar to the wild type enzyme) [Li 2006b]; Y191A (reduced activity compared to the wild type enzyme) [Li 2006b]; E131A (the mutant shows a 2.3fold decrease in turnover number compared to the wild type enzyme) [Cervellati 2008]; M13C (the mutant shows a decrease in turnover number compared to the wild type enzyme) [Cervellati 2008]; M13Q (the mutant shows a 8.1fold decrease in turnover number compared to the wild type enzyme) [Cervellati 2008]; M13V (the mutant shows a decrease in turnover number compared to the wild type enzyme) [Cervellati 2008]
Subunits in Ovis aries: dimer [Procsal 1972, Scott 1973a, Pearse 1974b, Silverberg 1975a, Betts 1975, Adams 1977, Dallocchio 1985, Topham 1986a, Hanau 1992, Phillips 1998, Rippa 1998, Kato 1979]; dimer (2 * 47000, SDS-PAGE) [Silverberg 1973, Silverberg 1975b, Rippa 1978b]; dimer (2 * 50000) [Abdallah 1979, Price 1996]; dimer (2 * 51000, SDS-PAGE) [Adams 1983a, Chooback 1998]; dimer (2 * 52000) [Price 1996]
Molecular weight in Ovis aries: 104000 Da [Procsal 1972, Pearse 1974b, Betts 1975, Dallocchio 1985]; 129000 Da [Procsal 1972, Pearse 1974b]; 47000 Da (2 * 47000, SDS-PAGE) [Silverberg 1973, Silverberg 1975b, Rippa 1978b]; 90000 Da (gel filtration, Bio-Gel 200) [Silverberg 1973]; 92000 Da (gel filtration, PAGE) [Silverberg 1973]; 94000 Da (gel filtration, in presence of MgCl2) [Silverberg 1973]; 95000 Da (gel filtration) [Silverberg 1973]; 98000 Da (sedimentation equilibrium) [Silverberg 1973]; 129000 Da (sedimentation equilibrium, short column method) [Silverberg 1973]; 94000 Da (gel filtration, sedimentation equlibrium) [Silverberg 1975a]; 129000 Da (presence of impurities) [Silverberg 1975a]; 94000 Da [Adams 1977]; 50000 Da (2 * 50000) [Abdallah 1979, Price 1996]; 51000 Da (2 * 51000, SDS-PAGE) [Adams 1983a, Chooback 1998]; 52000 Da (2 * 52000) [Price 1996]
pH optimum in Ovis aries: 7.7 (low substrate concentrations) [Dyson 1973a]; 9.1 [Dyson 1973a]; 8 (6-phosphogluconate oxidation) [Rippa 1998]; 9.1 (reduction) [Rippa 1998]; 8 (assay at) [Pasti 2003]; 7.5 (assay at) [Dardonville 2004]
pH range in Ovis aries: 5.5-9 [Dyson 1973a]; 5.5-9.1 [Topham 1986b]
Temperature optimum in Ovis aries: 20 °C (assay at) [Pasti 2003, Dardonville 2004]
pH stability in Ovis aries: 9.1 (unstable at higher pH values) [Dyson 1973a]; 5.5-9.5 (mutant Y191A measured by varying 6PG saturation level of NADP+) [Li 2006b]
Storage in Ovis aries: 4°C, 50 mM triethanolamine and 2 mM beta-mercaptoethanol at pH 7.5, 1 year, no loss of activity [Li 2006b]
Cloning in Ovis aries: amino acid sequence of the sheep liver enzyme deduced from cDNA clones [Price 1996]; mRNA encoding the 51-kDa subunit of 6-phosphogluconate dehydrogenase from sheep liver reverse transcribed and amplified resulting cDNA subcloned into pQE-30 and overproduced in Escherichia coli M15 [Chooback 1998]; expressed in Escherichia coli strain M15[pREP4] [Li 2006a]; expressed in Escherichia coli strain M15 [Li 2006b]; expressed in Escherichia coli M15 cells [Cervellati 2008]
Purification in Ovis aries: recombinant enzyme [Chooback 1998]; Ni-NTA resin column chromatography and 2?5?ADP agarose chromatography [Cervellati 2005]; Ni-NTA resin chromatography and ADP-agarose affinity column chromatography [Li 2006b]; Ni-NTA column chromatography and ADP-agarose column chromatography [Cervellati 2008]
Names used in Ovis aries: 6-PGDHase [Adams 1977]; 6-phosphogluconate dehydrogenase [Pasti 2003, Dardonville 2004, Cervellati 2005, Li 2006a, Li 2006b, Wang 2006, Cervellati 2008]; 6PGDH [Pasti 2003, Dardonville 2004, Cervellati 2005, Li 2006a, Li 2006b, Wang 2006, Cervellati 2008, Laliotis 2010]

References:
[Procsal 1972] Procsal, D.; Holten, D. Purification and properties of rat liver 6-phosphogluconate dehydrogenase. Activity at normal in vivo concentration (1972), Biochemistry, 11, 1310-1314.
[Dyson 1973a] Dyson, J.E.D.; D'Orazio, R.E.; Hanson, W.H. Sheep liver 6-phosphogluconate dehydrogenase: Isolation procedure and effect of pH, ionic strength, and metal ions on the kinetic parameters (1973), Arch. Biochem. Biophys., 154, 623-635.
[Dyson 1973b] Dyson, J.E.D.; D'Orazio, R.E. Sheep liver 6-phosphogluconate dehydrogenase. Inhibition by nucleoside phosphates and by other metabolic intermediates (1973), J. Biol. Chem., 248, 5428-5435.
[Scott 1973a] Scott, W.A.; Abramsky, T. Neurospora 6-phosphogluconate dehydrogenase. I. Purification and characterization of the wild type enzyme (1973), J. Biol. Chem., 248, 3535-3544.
[Silverberg 1973] Silverberg, M.; Dalziel, K. Crystalline 6-phosphogluconate dehydrogenase from sheep liver (1973), Eur. J. Biochem., 38, 229-238.
[Pearse 1974a] Pearse, B.M.F.; Rosemeyer, M.A. Human 6-phosphogluconate dehydrogenase. Purification of the erythrocyte enzyme and the influence of ions and NADPH on its activity (1974), Eur. J. Biochem., 42, 213-223.
[Pearse 1974b] Pearse, B.M.F.; Rosemeyer, M.A. The molecular weight and subunit structure of human erythrocyte 6-phosphogluconate dehydrogenase (1974), Eur. J. Biochem., 42, 225-235.
[Silverberg 1975a] Silverberg, M.; Dalziel, K. 6-Phospho-D-gluconate dehydrogenase from sheep liver (1975), Methods Enzymol., 41, 214-220.
[Silverberg 1975b] Silverberg, M.; Dalziel, K. Fluorescence studies of coenzyme binding to 6-phosphogluconate dehydrogenase (1975), Arch. Biochem. Biophys., 168, 646-651.
[Betts 1975] Betts, S.A.; Mayer, R.J. Purification and properties of 6-phosphogluconate dehydrogenase from rabbit mammary gland (1975), Biochem. J., 151, 263-270.
[Toews 1976] Toews, M.L.; Kanji, M.I.; Carper, R.W. 6-Phosphogluconate dehydrogenase. Purification and kinetics (1976), J. Biol. Chem., 251, 7127-7131.
[Adams 1977] Adams, M.J.; Helliwell, J.R.; Bugg, C.E. Structure of 6-phosphogluconate dehydrogenase from sheep liver at 6 A resolution (1977), J. Mol. Biol., 112, 183-197.
[Rippa 1978b] Rippa, M.; Signorini, M.; Bellini, T.; Dallocchio, F. The active site of 6-phosphogluconate dehydrogenase. A phosphate binding site and its surroundings (1978), Arch. Biochem. Biophys., 189, 516-523.
[Abdallah 1979] Abdallah, M.A.; Adams, M.J.; Archibald, I.G.; Bielmann, J.F.; Helliwell, J.R.; Jenkins, S.E. Binding of coenzyme and substrate and coenzyme analogues to 6-phosphogluconate dehydrogenase from sheep liver (1979), Eur. J. Biochem., 98, 121-130.
[Wong 1982] Wong, C.H.; Pollak, A.; McCurry, S.D.; Sue, J.M.; Knowles, J.R.; Whitesides, G.M. Synthesis of ribulose 1,5-bisphosphate: Routes from glucose-6-phosphate (via 6-phosphogluconate) and from adenosine monophosphate (via ribose 5-phosphate) (1982), Methods Enzymol., 89, 108-121.
[Carne 1982] Carne, A. Purification by dye-ligand chromatography of an NADP-dependent enzyme, 6-phosphogluconate dehydrogenase from lamb's liver (1982), Anal. Biochem., 121, 227-229.
[Adams 1983a] Adams, M.J.; Archibald, I.G.; Bugg, C.E.; Carne, A.; Gover, S.; Helliwell, J.R.; Pickersgill, R.W.; White, S.W. The three dimensional structure of sheep liver 6-phosphogluconate dehydrogenase at 2.6 A resolution (1983), EMBO J., 6, 1009-1014.
[Dallocchio 1985] Dallocchio, F.; Matteuzzi, M.; Bellini, T. Half-site reactivity in 6-phosphogluconate dehydrogenase from human erythrocytes (1985), Biochem. J., 227, 305-310.
[Topham 1986a] Topham, C.M.; Dalziel, K. Chemical modification of sheep-liver 6-phosphogluconate dehydrogenase by diethylpyrocarbonate (1986), Eur. J. Biochem., 155, 87-94.
[Topham 1986b] Topham, C.M.; Matthews, B.; Dalziel, K. Kinetic studies of 6-phosphogluconate dehydrogenase from sheep liver (1986), Eur. J. Biochem., 156, 555-567.
[Hanau 1992] Hanau, S.; Dallocchio, F.; Rippa, M. NADPH activates a decarboxylation reaction catalyzed by lamb liver 6-phosphogluconate dehydrogenase (1992), Biochim. Biophys. Acta, 1122, 273-277.
[Berdis 1993a] Berdis, A.J.; Cook, P.F. Overall kinetic mechanism of 6-phosphogluconate dehydrogenase from Candida utilis (1993), Biochemistry, 32, 2036-2040.
[Berdis 1993c] Berdis, A.J.; Cook, P.F. The 2'-phosphate of NADP is critical for optimum productive binding to 6-phosphogluconate dehydrogenase from Candida utilis (1993), Arch. Biochem. Biophys., 305, 551-558.
[Price 1996] Price, N.E.; Cook, P.F. Kinetic and chemical mechanisms of the sheep liver 6-phosphogluconate dehydrogenase (1996), Arch. Biochem. Biophys., 336, 215-223.
[Phillips 1998] Phillips, C.; Dohnalek, J.; Barrett, M.P.; Adams, M.J. A 2.8 A resolution structure of 6-phosphogluconate dehydrogenase from the protozoan parasite Trypanosoma brucei: Comparison with the sheep enzyme accounts for differences in activity with coenzyme and substrate analogues (1998), J. Mol. Biol., 25, 667-681.
[Tsai 1998] Tsai, C.S.; Chen, Q. Purification and kinetic characterization of 6-phosphogluconate dehydrogenase from Schizosaccharomyces pombe (1998), Biochem. Cell Biol., 76, 637-644.
[Chooback 1998] Chooback, L.; Price, N.E.; Karsten, W.E.; Nelson, J.; Sundstrom, P.; Cook, P.F. Cloning, expression, purification, and characterization of the 6-phosphogluconate dehydrogenase from sheep liver (1998), Protein Expr. Purif., 13, 251-258.
[Rippa 1998] Rippa, M.; Giovannini, P.P.; Barrett, M.P.; Dallocchio, F.; Hanau, S. 6-Phosphogluconate dehydrogenase: The mechanism of action investigated by a comparison of the enzyme from different species (1998), Biochim. Biophys. Acta, 1429, 83-92.
[Moritz 2000] Moritz, B.; Striegel, K.; de Graaf, A.A.; Sahm, H. Kinetic properties of the glucose-6-phosphate and 6-phosphogluconate dehydrogenases from Corynebacterium glutamicum and their application for predicting pentose phosphate pathway flux in vivo (2000), Eur. J. Biochem., 267, 3442-3452.
[Kato 1979] Kato, N.; Sahm, H.; Schutte, H.; Wagner, F. Purification and properties of glucose-6-phosphate dehydrogenase and 6-phosphogluconate dehydrogenase from a methanol-utilizing yeast, Candida boidinii (1979), Biochim. Biophys. Acta, 566, 1-11.
[Pasti 2003] Pasti, C.; Rinaldi, E.; Cervellati, C.; Dallocchio, F.; Hardre, R.; Salmon, L.; Hanau, S. Sugar derivatives as new 6-phosphogluconate dehydrogenase inhibitors selective for the parasite Trypanosoma brucei (2003), Bioorg. Med. Chem., 11, 1207-1214.
[Dardonville 2004] Dardonville, C.; Rinaldi, E.; Barrett, M.P.; Brun, R.; Gilbert, I.H.; Hanau, S. Selective inhibition of Trypanosoma brucei 6-phosphogluconate dehydrogenase by high-energy intermediate and transition-state analogues (2004), J. Med. Chem., 47, 3427-3437.
[Cervellati 2005] Cervellati, C.; Dallocchio, F.; Bergamini, C.M.; Cook, P.F. Role of methionine-13 in the catalytic mechanism of 6-phosphogluconate dehydrogenase from sheep liver (2005), Biochemistry, 44, 2432-2440.
[Li 2006a] Li, L.; Zhang, L.; Cook, P.F. Role of the S128, H186, and N187 triad in substrate binding and decarboxylation in the sheep liver 6-phosphogluconate dehydrogenase reaction (2006), Biochemistry, 45, 12680-12686.
[Li 2006b] Li, L.; Dworkowski, F.S.; Cook, P.F. Importance in catalysis of the 6-phosphate-binding site of 6-phosphogluconate in sheep liver 6-phosphogluconate dehydrogenase (2006), J. Biol. Chem., 281, 25568-25576.
[Wang 2006] Wang, J.; Li, S. Catalytic mechanism of 6-phosphogluconate dehydrogenase: a theoretical investigation (2006), J. Phys. Chem. B, 110, 7029-7035.
[Cervellati 2008] Cervellati, C.; Li, L.; Andi, B.; Guariento, A.; Dallocchio, F.; Cook, P.F. Proper orientation of the nicotinamide ring of NADP is important for the precatalytic conformational change in the 6-phosphogluconate dehydrogenase reaction (2008), Biochemistry, 47, 1862-1870.
[Laliotis 2010] Laliotis, G.P.; Trivizaki, S.; Bizelis, I.; Charismiadou, M.A.; Rogdakis, E. Enzymatic and mRNA transcript response of ovine 6-phosphogluconate dehydrogenase (6PGD) in respect to different weights from weaning to four months of age (2010), Anim. Biotechnol., 21, 149-155.